Pathway figure: Long COVID care pathways
Paper: Healthcare Pathways of Patients with Long COVID in Austria: A Qualitative Exploration of Experiences, Barriers, and Needs. Katharina Singer, et al. J Clin Med. 2026 Jun;15(11). PMC13257486, F1

Caption: Long COVID care pathways. Schematic representation of the recommended healthcare pathway presented above the x-axis/timeline, and the present care pathway experienced by participants with long COVID in Lower Austria based on the interview data is presented below it
